# ADP-ribosyltransferase 1
KEGG ortholog K06716
Symbol: ART1, CD296
EC: 2.4.2.31

Functional classification:
- Enzymes > 2. Transferases > 2.4  Glycosyltransferases > 2.4.2  Pentosyltransferases > 2.4.2.31  NAD+---protein-arginine ADP-ribosyltransferase
- CD molecules > Proteins
- Glycosylphosphatidylinositol (GPI)-anchored proteins > Enzymes

Genes in model organisms:
- Homo sapiens (human): ART1
- Mus musculus (house mouse): Art1
- Rattus norvegicus (rat): Art1

Cross-references:
- GO: 0003956

References:
- Okazaki IJ et al. Immunological and structural conservation of mammalian skeletal muscle glycosylphosphatidylinositol-linked ADP-ribosyltransferases. Biochemistry 33:12828-36 (1994) PMID:7947688
- Paone G et al. ADP-ribosyltransferase-specific modification of human neutrophil peptide-1. J Biol Chem 281:17054-60 (2006) doi:10.1074/jbc.M603042200
